MNXR189770: Phenylacetate-CoA ligase

Reaction: phenylacetyl-CoA + diphosphate + AMP = ATP + CoA + 2-phenylacetate
Mass and charge balanced.
EC numbers: 6.2.1.2 (medium-chain acyl-CoA ligase); 6.2.1.30 (phenylacetate--CoA ligase)

The same reaction in each source database:
- BiGG PACCOAL (Phenylacetate-CoA ligase): AMP C10H12N5O7P + Phenylacetyl-CoA + Diphosphate = ATP C10H12N5O13P3 + Coenzyme A + Phenylacetic acid
- BiGG PACCOALm (Phenylacetate Coenzyme A Ligase, Mitochondrial): AMP C10H12N5O7P + Diphosphate + Phenylacetyl-CoA = ATP C10H12N5O13P3 + Coenzyme A + Phenylacetic acid
- BiGG PACL (Phenylacetate---CoA ligase): AMP C10H12N5O7P + H+ + Phenylacetyl-CoA + Diphosphate = ATP C10H12N5O13P3 + Coenzyme A + Phenylacetic acid
- KEGG R02539 (phenylacetate:CoA ligase): ATP + Phenylacetic acid + CoA <=> AMP + Diphosphate + Phenylacetyl-CoA
- MetaCyc RXN-10819: phenylacetate + ATP + coenzyme A => phenylacetyl-CoA + AMP + diphosphate
- Rhea 20956: 2-phenylacetate + ATP + CoA = phenylacetyl-CoA + AMP + diphosphate
- SABIO-RK 2458: ATP + Coenzyme A + Phenylacetic acid = Diphosphate + AMP + Phenylacetyl-CoA
- ModelSEED rxn39345 (Phenylacetate:CoA ligase): ATP + CoA + Phenylacetic acid = PPi + AMP + H+ + Phenylacetyl-CoA
- VMH PACCOAL: ATP + Coenzyme A + phenylacetate => AMP + Diphosphate + phenylacetyl-CoA(4-)
- VMH PACCOALm: Coenzyme A + ATP + phenylacetate => AMP + Diphosphate + phenylacetyl-CoA(4-)
- VMH PACCOALr: ATP + Coenzyme A + phenylacetate => Diphosphate + AMP + phenylacetyl-CoA(4-)
